Pathway figure: Dynamic mechanism of ADP-ribosylation reversal
Paper: Emerging roles of eraser enzymes in the dynamic control of protein ADP-ribosylation. Julia O’Sullivan, et al. Nat Commun. 2019;10:1182. PMC6414514, F4
Candidate Homo sapiens genes, from OCR of the figure and alias matching: MTOR, NUDT5, PARG, NUDT9, NUDT16, MACROD1
Candidate Mus musculus genes, from OCR of the figure and alias matching: Mtor, Nudt5, Parg, Targ1, Nudt9, Nudt16, Macrod1

Caption: The dynamic mechanism of ADP-ribosylation reversal. ARTDs consume NAD+ and transfer ADP-ribose moieties onto target substrates (blue boxes) on different amino acids side chains (green [X]). These proteins can have a variety of different ADP-ribosylation modification patterns, as described in Fig. . In the context of severe genotoxic insult, complex PAR polymers composed of large and branched molecules are synthesized by ARTD1 and ARTD2 (PARP-1 and PARP-2). These polymers are rapidly recognized and processed by a variety of erasers in a biphasic mode. At the same time, a variety of PAR readers can bind PAR and regulate the kinetics of the erasing process. In the first phase of the ADP-ribosylation reversal, PARG activity predominates and presumably exceeds ARH3 activity since PARG possesses high affinity for complex polymers and a very rapid and processive exoglycosidic activity toward ribose-ribose linkages. The dePARylation process is enhanced by the unique ability of PARG to cleave in-chain ribose-ribose linkages and branching points owing to its endoglycosidic activity. In addition, TARG1 can contribute to protein dePARylation by detaching entire PAR chains through cleavage of the proximal protein−ribose linkage. As PAR polymers are rapidly shortened by the combined endo- and exoglycosidic activities of PARG, the dePARylation activity drops and partially trimmed apoptogenic ADP-ribose oligomers accumulate. These small PAR fragments induce a second erasing wave in which rate and processivity of PARG is markedly decreased while ARH3 activity becomes dominant. The residual PARG activity and ARH3-catalyzed PAR hydrolysis generate MARylated proteins, which are further degraded by amino acid-specific MAR hydrolases and NUDIX phosphodiesterases. These waves of ADP-ribosylation erasing generate unmodified, phosphoribosylated, and MARylated proteins as well as free ADP-ribose. The latter might be deleterious for the cells and thus recycled by NUDT5 to quickly replenish ATP levels or converted to AMP which activates the AMP kinase (AMPK) and the mTOR signalling pathway
